Pathway: phospholipid metabolism
Organism: Pseudomonas fluorescens (strain Pf0-1)

Class: Lipid metabolism

Member: Phosphate acyltransferase, gene plsX (Pfl01_4159), UniProt Q3K8K8, EC 2.3.1.274
  a fatty acyl-[ACP] + phosphate = an acyl phosphate + holo-[ACP] [RHEA:42292]
  Location: Cytoplasm
  Function: Catalyzes the reversible formation of acyl-phosphate (acyl-PO(4)) from acyl-[acyl-carrier-protein] (acyl-ACP). This enzyme utilizes acyl-ACP as fatty acyl donor, but not acyl-CoA.
  Evidence for the pathway: by sequence model
Member: Glycerol-3-phosphate acyltransferase, gene plsY (Pfl01_5145), UniProt Q3K5S2, EC 2.3.1.275
  an acyl phosphate + sn-glycerol 3-phosphate = a 1-acyl-sn-glycero-3-phosphate + phosphate [RHEA:34075]
  Location: Cell inner membrane; Multi-pass membrane protein
  Evidence for the pathway: by sequence model
